Organism: Escherichia coli (strain K12 / MC4100 / BW2952)

Sub-pathway: (R)-pantoate from 3-methyl-2-oxobutanoate
Step 1 of 2: 3-methyl-2-oxobutanoate hydroxymethyltransferase, gene panB (BWG_0127), UniProt C4ZRM7, EC 2.1.2.11
  (6R)-5,10-methylene-5,6,7,8-tetrahydrofolate + 3-methyl-2-oxobutanoate + H2O = 2-dehydropantoate + (6S)-5,6,7,8-tetrahydrofolate [RHEA:11824]
  Cofactors: Mg(2+)
  Location: Cytoplasm
  Evidence for the pathway: by sequence model

Sub-pathway: beta-alanine from L-aspartate
Step 1 of 1: Aspartate 1-decarboxylase, gene panD (BWG_0124), UniProt C4ZRM4, EC 4.1.1.11
  L-aspartate + H(+) = beta-alanine + CO2 [RHEA:19497]
  Cofactors: pyruvate
  Location: Cytoplasm
  Function: Catalyzes the pyruvoyl-dependent decarboxylation of aspartate to produce beta-alanine.
  Evidence for the pathway: by sequence model

Sub-pathway: (R)-pantothenate from (R)-pantoate and beta-alanine
Step 1 of 1: Pantothenate synthetase, gene panC (BWG_0126), UniProt C4ZRM6, EC 6.3.2.1
  (R)-pantoate + beta-alanine + ATP = (R)-pantothenate + AMP + diphosphate + H(+) [RHEA:10912]
  Location: Cytoplasm
  Evidence for the pathway: by sequence model

Pathway: (R)-pantothenate biosynthesis (cofactor biosynthesis) in Escherichia coli (strain K12 / MC4100 / BW2952).
